ModelSEED biochemistry: EC 2.3.1 (part 6 of 11)

1278 reactions.

rxn19897 | histone acetyltransferase | Acetyl-CoA + Histones <=> CoA + Acetylated-histones | EC 2.3.1.48; MetaCyc HISTONE-ACETYLTRANSFERASE-RXN; also called acetyl-CoA:histone acetyltransferase; histone acetokinase; histone acetylase; histone transacetylase; not balanced as written (CPDFORMERROR)
rxn27928 | HISTONE-ACETYLTRANSFERASE-RXN.n | Acetyl-CoA + Histones <=> CoA + Acetylated-histones | EC 2.3.1.48; MetaCyc HISTONE-ACETYLTRANSFERASE-RXN; also called acetyl-CoA:histone acetyltransferase; histone acetokinase; histone acetylase; histone acetyltransferase; not balanced as written (CPDFORMERROR); obsolete duplicate of rxn19897, rxn38150
rxn38150 | HISTONE-ACETYLTRANSFERASE-RXN.d | Acetyl-CoA + Histones <=> CoA + Acetylated-histones | EC 2.3.1.48; MetaCyc HISTONE-ACETYLTRANSFERASE-RXN; also called acetyl-CoA:histone acetyltransferase; histone acetokinase; histone acetylase; histone acetyltransferase; not balanced as written (CPDFORMERROR); obsolete duplicate of rxn19897, rxn27928
rxn41832 | unnamed reaction | Acetyl-CoA + BCCP-monomers <=> CoA + H+ + Tubulin-acetyl-L-lysine | EC 2.3.1.48; MetaCyc HISTONE-ACETYLTRANSFERASE-RXN, RXN-22632, TUBULIN-N-ACETYLTRANSFERASE-RXN
rxn06738 | S-Acetylphosphopantetheine:deacetyl-[citrate-oxaloacetate-lyase((pro-3S)-CH2COO-->acetate)] S-acetyltransferase | S-Acetylphosphopantetheine + Deacetyl-[citrate-oxaloacetate-lyase((pro-3S)-CH2COO-->acetate)] <=> Phosphopantetheine + [Citrate-oxaloacetate-lyase((pro-3S)-CH2COO-->acetate)] | EC 2.3.1.49; KEGG R04588; also called S-Acetylphosphopantetheine:deacetyl-[citrate-oxaloacetate-; lyase((pro-3S)-CH2COO-->acetate)] S-acetyltransferase; not balanced as written (CPDFORMERROR)
rxn17476 | deacetyl-[citrate-(pro-3S)-lyase] acetyltransferase | S-Acetylphosphopantetheine + DEACETYL-CITRATE-LYASE <=> Phosphopantetheine + CITRATE-LYASE | EC 2.3.1.49; MetaCyc 2.3.1.49-RXN; also called S-acetyl phosphopantetheine:deacetyl citrate lyase S-acetyltransferase; S-acetylphosphopantetheine:deacetyl-[citrate-oxaloacetate-lyase((pro-3S)-CH2COO-->acetate)] S-acetyltransferase; deacetyl-[citrate-(pro-3S)-lyase] S-acetyltransferase; not balanced as written (CPDFORMERROR)
rxn43548 | unnamed reaction | S-Acetylphosphopantetheine + HOLO-CITRATE-LYASE <=> Phosphopantetheine + CITRATE-LYASE | EC 2.3.1.49; MetaCyc 2.3.1.49-RXN
rxn00948 | Palmitoyl-CoA:L-serine C-palmitoyltransferase (decarboxylating) | L-Serine + H+ + Palmitoyl-CoA <=> CoA + CO2 + 3-Dehydrosphinganine | EC 2.3.1.50; KEGG R01281; MetaCyc SERINE-C-PALMITOYLTRANSFERASE-RXN; BiGG LCB1, LCB2, SERPT; Rhea 14761, 14762, 14763, 14764; also called 3-oxosphinganine synthetase; SPT; Serine palmitoyltransferase 1; acyl-CoA:serine C-2 acyltransferase decarboxylating
rxn27106 | SPT | L-Serine + H+ + Palmitoyl-CoA <=> CoA + CO2 + 3-Dehydrosphinganine | EC 2.3.1.50; KEGG R01281; MetaCyc SERINE-C-PALMITOYLTRANSFERASE-RXN; BiGG LCB1, LCB2, SERPT; Rhea 14761, 14762, 14763, 14764; also called 3-oxosphinganine synthetase; Palmitoyl-CoA:L-serine C-palmitoyltransferase (decarboxylating); Serine palmitoyltransferase 1; acyl-CoA:serine C-2 acyltransferase decarboxylating; obsolete duplicate of rxn00948, rxn27107
rxn27107 | SPT | L-Serine + H+ + Palmitoyl-CoA <=> CoA + CO2 + 3-Dehydrosphinganine | EC 2.3.1.50; KEGG R01281; MetaCyc SERINE-C-PALMITOYLTRANSFERASE-RXN; BiGG LCB1, LCB2, SERPT; Rhea 14761, 14762, 14763, 14764; also called 3-oxosphinganine synthetase; Palmitoyl-CoA:L-serine C-palmitoyltransferase (decarboxylating); Serine palmitoyltransferase 1; acyl-CoA:serine C-2 acyltransferase decarboxylating; obsolete duplicate of rxn00948, rxn27106
rxn05254 | AGPATr_BS | 0.1 Palmitoyl-CoA + 0.03 strcoa + 0.03 Myristoyl-CoA + 0.01 1ag3p_BS + 0.07 fa11coa + 0.17 fa12coa + 0.01 fa1coa + 0.2 fa3coa + 0.34 fa4coa + 0.05 fa6coa <=> CoA + 0.01 1,2-diacyl-sn-glycerol 3-phosphate | EC 2.3.1.51; also called 1-acylglycerol-3-phosphate O-acyltransferase; not balanced as written (MI:C:-34.310/H:-66.510/O:-7.920/P:-0.990/R:0.020|CI:1.140)
rxn06140 | acyl-CoA:1-acyl-sn-glycerol-3-phosphate 2-O-acyltransferase | CoA + 2 H+ + 1,2-diacyl-sn-glycerol 3-phosphate <=> 1-Acyl-sn-glycerol 3-phosphate + Acyl-CoA | EC 2.3.1.51; KEGG R02241; BiGG AGPAT; not balanced as written (MI:C:17/H:31/R:-1|CI:-2)
rxn06235 | 2,3-Dehydroacyl-CoA:1-acyl-sn-glycerol-3-phosphate 2-O-acyltransferase | 1-Acyl-sn-glycerol 3-phosphate + Dehydroacyl-CoA <=> CoA + 1,2-diacyl-sn-glycerol 3-phosphate | EC 2.3.1.51; KEGG R02760; also called 2,3-Dehydroacyl-CoA:1-acyl-sn-glycerol-3-phosphate; 2-O-acyltransferase; not balanced as written (MI:C:-19/H:-35/R:1)
rxn08083 | 1-tetradecanoyl-sn-glycerol 3-phosphate O-acyltransferase (n-C12:0) | H+ + Dodecanoyl-ACP + 1-dodecanoyl-sn-glycerol 3-phosphate <=> ACP + 1,2-didodecanoyl-sn-glycerol 3-phosphate | EC 2.3.1.51; BiGG AGPAT120
rxn08084 | 1-tetradecanoyl-sn-glycerol 3-phosphate O-acyltransferase (n-C14:0) | H+ + Myristoyl-ACP + 1-tetradecanoyl-sn-glycerol 3-phosphate <=> ACP + 1,2-ditetradecanoyl-sn-glycerol 3-phosphate | EC 2.3.1.51; BiGG AGPAT140
rxn08085 | 1-tetradec-7-enoyl-sn-glycerol 3-phosphate O-acyltransferase (n-C14:1) | H+ + Tetradecenoyl-ACP + 1-tetradec-7-enoyl-sn-glycerol 3-phosphate <=> ACP + 1,2-ditetradec-7-enoyl-sn-glycerol 3-phosphate | EC 2.3.1.51; BiGG AGPAT141; not balanced as written (CI:-2)
rxn08086 | 1-hexadecanoyl-sn-glycerol 3-phosphate O-acyltransferase (n-C16:0) | H+ + Palmitoyl-ACP + 1-hexadecanoyl-sn-glycerol 3-phosphate <=> ACP + 1,2-dihexadecanoyl-sn-glycerol 3-phosphate | EC 2.3.1.51; BiGG AGPAT160; also called 1-hexadecanoyl-sn-glycerol 3-phosphate O-acyltransferase (n-C16:0) (ACP substrate); not balanced as written (CI:-1)
rxn08087 | 1-hexadec-7-enoyl-sn-glycerol 3-phosphate O-acyltransferase (n-C16:1) | H+ + Hexadecenoyl-ACP + 1-hexadec-9-enoyl-sn-glycerol 3-phosphate <=> ACP + 1,2-dihexadec-9-enoyl-sn-glycerol 3-phosphate | EC 2.3.1.51; BiGG AGPAT161; not balanced as written (CI:-2)
rxn08088 | 1-octadecanoyl-sn-glycerol 3-phosphate O-acyltransferase (n-C18:0) | 2 H+ + Octadecanoyl-ACP + 1-octadecanoyl-sn-glycerol 3-phosphate <=> ACP + 1,2-dioctadecanoyl-sn-glycerol 3-phosphate | EC 2.3.1.51; BiGG AGPAT180; not balanced as written (CI:-1)
rxn08089 | 1-octadec-7-enoyl-sn-glycerol 3-phosphate O-acyltransferase (n-C18:1) | H+ + Octadecenoyl-ACP + 1-octadec-11-enoyl-sn-glycerol 3-phosphate <=> ACP + 1,2-dioctadec-11-enoyl-sn-glycerol 3-phosphate | EC 2.3.1.51; BiGG AGPAT181; not balanced as written (CI:-2)
rxn10211 | palmitoyl-1-acylglycerol-3-phosphate O-acyltransferase | Palmitoyl-CoA + 1-hexadecanoyl-sn-glycerol 3-phosphate <=> CoA + 1,2-dihexadecanoyl-sn-glycerol 3-phosphate | EC 2.3.1.51
rxn10212 | myristoyl-1-acylglycerol-3-phosphate O-acyltransferase | H+ + Myristoyl-CoA + 1-tetradecanoyl-sn-glycerol 3-phosphate <=> CoA + 1,2-ditetradecanoyl-sn-glycerol 3-phosphate | EC 2.3.1.51
rxn10213 | stearoyl-1-acylglycerol-3-phosphate O-acyltransferase | H+ + strcoa + 1-octadecanoyl-sn-glycerol 3-phosphate <=> CoA + 1,2-dioctadecanoyl-sn-glycerol 3-phosphate | EC 2.3.1.51
rxn10214 | isoheptadecanoyl-1-acylglycerol-3-phosphate O-acyltransferase | fa11coa + 1-isoheptadecanoyl-sn-glycerol 3-phosphate <=> CoA + H+ + 1,2-diisoheptadecanoyl-sn-glycerol 3-phosphate | EC 2.3.1.51
rxn10215 | anteisoheptadecanoyl-1-acylglycerol-3-phosphate O-acyltransferase | fa12coa + 1-anteisoheptadecanoyl-sn-glycerol 3-phosphate <=> CoA + H+ + 1,2-dianteisoheptadecanoyl-sn-glycerol 3-phosphate | EC 2.3.1.51
rxn10216 | isotetradecanoyl-1-acylglycerol-3-phosphate O-acyltransferase | fa1coa + 1-isotetradecanoyl-sn-glycerol 3-phosphate <=> CoA + H+ + 1,2-diisotetradecanoyl-sn-glycerol 3-phosphate | EC 2.3.1.51
rxn10217 | isopentadecanoyl-1-acylglycerol-3-phosphate O-acyltransferase | fa3coa + 1-isopentadecanoyl-sn-glycerol 3-phosphate <=> CoA + H+ + 1,2-diisopentadecanoyl-sn-glycerol 3-phosphate | EC 2.3.1.51
rxn10218 | anteisopentadecanoyl-1-acylglycerol-3-phosphate O-acyltransferase | fa4coa + 1-anteisopentadecanoyl-sn-glycerol 3-phosphate <=> CoA + H+ + 1,2-dianteisopentadecanoyl-sn-glycerol 3-phosphate | EC 2.3.1.51
rxn10219 | isohexadecanoyl-1-acylglycerol-3-phosphate O-acyltransferase | fa6coa + 1-isohexadecanoyl-sn-glycerol 3-phosphate <=> CoA + H+ + 1,2-diisohexadecanoyl-sn-glycerol 3-phosphate | EC 2.3.1.51
rxn10403 | 1-acylglycerol-3-phosphate O-acyltransferase | 0.1 Palmitoyl-CoA + 0.03 strcoa + 0.03 Myristoyl-CoA + 0.01 1ag3p_BS + 0.07 Iso-C17:0 CoA + 0.17 Anteiso-C17:0 CoA + 0.01 Iso-C14:0 CoA + 0.2 Iso-C15:0 CoA + 0.34 Anteiso-C15:0 CoA + 0.05 Iso-C16:0 CoA <=> CoA + 0.01 1,2-diacyl-sn-glycerol 3-phosphate | EC 2.3.1.51; not balanced as written (MI:C:-34.310/H:-66.510/O:-7.920/P:-0.990/R:0.020|CI:1.140)
rxn14402 | acyl-ACP:1-acyl-sn-glycerol-3-phosphate 2-O-acyltransferase | 1-Acyl-sn-glycerol 3-phosphate + Acyl-[acyl-carrier protein] <=> 1,2-diacyl-sn-glycerol 3-phosphate + ACP | EC 2.3.1.51; KEGG R09381; not balanced as written (MI:C:-8/H:-16/N:2/O:7/P:1/R:1|CI:-2)
rxn16846 | 1-acylglycerol-3-phosphate O-acyltransferase | Acyl-[acyl-carrier protein] + ACYL-SN-GLYCEROL-3P <=> ACP + L-PHOSPHATIDATE | EC 2.3.1.51; MetaCyc 1-ACYLGLYCEROL-3-P-ACYLTRANSFER-RXN; not balanced as written (MI:C:9/H:17/N:2/O:7/P:1|CI:-2)
rxn16847 | 1-acylglycerol-3-phosphate O-acyltransferase | Acyl-[acyl-carrier protein] + ACYL-SN-GLYCEROL-3P <=> ACP + L-PHOSPHATIDATE | EC 2.3.1.51; MetaCyc 1-ACYLGLYCEROL-3-P-ACYLTRANSFER-RXN; not balanced as written (MI:C:9/H:17/N:2/O:7/P:1|CI:-2); obsolete duplicate of rxn16846, rxn37647, rxn37648, rxn37649, rxn37864
rxn23713 | 1-acylglycerolphosphate acyltransferase | ACYL-SN-GLYCEROL-3P + Fatty-Acyl-CoA <=> CoA + L-PHOSPHATIDATE | EC 2.3.1.51; MetaCyc RXN-1623; also called 1-acyl-sn-glycero-3-phosphate acyltransferase; 1-acyl-sn-glycerol 3-phosphate acyltransferase; 1-acylglycero-3-phosphate acyltransferase; 1-acylglycerol-3-phosphate O-acyltransferase
rxn23714 | 1-acylglycerolphosphate acyltransferase | ACYL-SN-GLYCEROL-3P + Fatty-Acyl-CoA <=> CoA + L-PHOSPHATIDATE | EC 2.3.1.51; MetaCyc RXN-1623; also called 1-acyl-sn-glycero-3-phosphate acyltransferase; 1-acyl-sn-glycerol 3-phosphate acyltransferase; 1-acylglycero-3-phosphate acyltransferase; 1-acylglycerol-3-phosphate O-acyltransferase; obsolete duplicate of rxn23713, rxn23715, rxn23716, rxn23717, rxn37766
rxn23715 | 1-acylglycerolphosphate acyltransferase | ACYL-SN-GLYCEROL-3P + Fatty-Acyl-CoA <=> CoA + L-PHOSPHATIDATE | EC 2.3.1.51; MetaCyc RXN-1623; also called 1-acyl-sn-glycero-3-phosphate acyltransferase; 1-acyl-sn-glycerol 3-phosphate acyltransferase; 1-acylglycero-3-phosphate acyltransferase; 1-acylglycerol-3-phosphate O-acyltransferase; obsolete duplicate of rxn23713, rxn23714, rxn23716, rxn23717, rxn37766
rxn23716 | 1-acylglycerolphosphate acyltransferase | ACYL-SN-GLYCEROL-3P + Fatty-Acyl-CoA <=> CoA + L-PHOSPHATIDATE | EC 2.3.1.51; MetaCyc RXN-1623; also called 1-acyl-sn-glycero-3-phosphate acyltransferase; 1-acyl-sn-glycerol 3-phosphate acyltransferase; 1-acylglycero-3-phosphate acyltransferase; 1-acylglycerol-3-phosphate O-acyltransferase; obsolete duplicate of rxn23713, rxn23714, rxn23715, rxn23717, rxn37766
rxn23717 | 1-acylglycerolphosphate acyltransferase | ACYL-SN-GLYCEROL-3P + Fatty-Acyl-CoA <=> CoA + L-PHOSPHATIDATE | EC 2.3.1.51; MetaCyc RXN-1623; also called 1-acyl-sn-glycero-3-phosphate acyltransferase; 1-acyl-sn-glycerol 3-phosphate acyltransferase; 1-acylglycero-3-phosphate acyltransferase; 1-acylglycerol-3-phosphate O-acyltransferase; obsolete duplicate of rxn23713, rxn23714, rxn23715, rxn23716, rxn37766
rxn26357 | 1-acylglycerol-3-phosphate O-acyltransferase | Saturated-2-Lysophosphatidates + Saturated-Fatty-Acyl-ACPs <=> ACP + 2-3-4-Saturated-L-Phosphatidates | EC 2.3.1.51; MetaCyc RXN0-5514; not balanced as written (MI:C:-3/H:-4/N:-1/O:-1/R:-1|CI:-2)
rxn26358 | 1-acylglycerol-3-phosphate O-acyltransferase | Saturated-2-Lysophosphatidates + Saturated-Fatty-Acyl-ACPs <=> ACP + 2-3-4-Saturated-L-Phosphatidates | EC 2.3.1.51; MetaCyc RXN0-5514; not balanced as written (MI:C:-3/H:-4/N:-1/O:-1/R:-1|CI:-2); obsolete duplicate of rxn26357, rxn38532
rxn26444 | RXN0-6705.c | H+ + 1-Palmitoylglycerol 3-phosphate + Palmitoyl-ACP <=> ACP + dipalmitoyl phosphatidate | EC 2.3.1.51; MetaCyc RXN0-6705; not balanced as written (CI:-1)
rxn26445 | RXN0-6705.p | H+ + 1-Palmitoylglycerol 3-phosphate + Palmitoyl-ACP <=> ACP + dipalmitoyl phosphatidate | EC 2.3.1.51; MetaCyc RXN0-6705; not balanced as written (CI:-1); obsolete duplicate of rxn26444
rxn28973 | RXNQT-4388.c | H+ + 1-Acyl-sn-glycerol 3-phosphate + Palmitoyl-ACP <=> ACP + 1-(9Z-octadecenoyl)-2-hexadecanoyl-sn-glycero-3-phosphate | EC 2.3.1.51; not balanced as written (CI:-1)
rxn34848 | 1-hexadecanoyl-sn-glycerol 3-phosphate O-acyltransferase (n-C16:0) (ACP substrate) | H+ + Palmitoyl-ACP + 1-hexadecanoyl-sn-glycerol 3-phosphate <=> ACP + 1,2-dihexadecanoyl-sn-glycerol 3-phosphate | EC 2.3.1.51; BiGG AGPAT160; also called 1-hexadecanoyl-sn-glycerol 3-phosphate O-acyltransferase (n-C16:0); not balanced as written (CI:-1); obsolete duplicate of rxn08086
rxn37217 | 1-acylglycerolphosphate acyltransferase | Palmitoyl-CoA + 1-Palmitoylglycerol 3-phosphate <=> CoA + dipalmitoyl phosphatidate | EC 2.3.1.51; dG'0 0.4 +/- 0.6 kcal/mol (eQuilibrator); MetaCyc RXN-1623; Rhea 35903, 35904, 35905, 35906; also called 1-acyl-sn-glycero-3-phosphate acyltransferase; 1-acyl-sn-glycerol 3-phosphate acyltransferase; 1-acylglycero-3-phosphate acyltransferase; 1-acylglycerol-3-phosphate O-acyltransferase
rxn37219 | 1-acylglycerolphosphate acyltransferase | strcoa + 1-octadecanoyl-sn-glycerol 3-phosphate <=> CoA + distearoyl phosphatidate | EC 2.3.1.51; dG'0 -0.3 +/- 0.6 kcal/mol (eQuilibrator); MetaCyc RXN-1623; also called 1-acyl-sn-glycero-3-phosphate acyltransferase; 1-acyl-sn-glycerol 3-phosphate acyltransferase; 1-acylglycero-3-phosphate acyltransferase; 1-acylglycerol-3-phosphate O-acyltransferase
rxn37220 | 1-acylglycerolphosphate acyltransferase | Palmitoyl-CoA + 1-Palmitoylglycerol 3-phosphate <=> CoA + dipalmitoyl phosphatidate | EC 2.3.1.51; dG'0 0.4 +/- 0.6 kcal/mol (eQuilibrator); MetaCyc RXN-1623; Rhea 35903, 35904, 35905, 35906; also called 1-acyl-sn-glycero-3-phosphate acyltransferase; 1-acyl-sn-glycerol 3-phosphate acyltransferase; 1-acylglycero-3-phosphate acyltransferase; 1-acylglycerol-3-phosphate O-acyltransferase; obsolete duplicate of rxn37217, rxn37223, rxn37226, rxn37229
rxn37222 | 1-acylglycerolphosphate acyltransferase | strcoa + 1-octadecanoyl-sn-glycerol 3-phosphate <=> CoA + distearoyl phosphatidate | EC 2.3.1.51; dG'0 -0.3 +/- 0.6 kcal/mol (eQuilibrator); MetaCyc RXN-1623; also called 1-acyl-sn-glycero-3-phosphate acyltransferase; 1-acyl-sn-glycerol 3-phosphate acyltransferase; 1-acylglycero-3-phosphate acyltransferase; 1-acylglycerol-3-phosphate O-acyltransferase; obsolete duplicate of rxn37219, rxn37225, rxn37228, rxn37231
rxn37223 | 1-acylglycerolphosphate acyltransferase | Palmitoyl-CoA + 1-Palmitoylglycerol 3-phosphate <=> CoA + dipalmitoyl phosphatidate | EC 2.3.1.51; dG'0 0.4 +/- 0.6 kcal/mol (eQuilibrator); MetaCyc RXN-1623; Rhea 35903, 35904, 35905, 35906; also called 1-acyl-sn-glycero-3-phosphate acyltransferase; 1-acyl-sn-glycerol 3-phosphate acyltransferase; 1-acylglycero-3-phosphate acyltransferase; 1-acylglycerol-3-phosphate O-acyltransferase; obsolete duplicate of rxn37217, rxn37220, rxn37226, rxn37229
rxn37225 | 1-acylglycerolphosphate acyltransferase | strcoa + 1-octadecanoyl-sn-glycerol 3-phosphate <=> CoA + distearoyl phosphatidate | EC 2.3.1.51; dG'0 -0.3 +/- 0.6 kcal/mol (eQuilibrator); MetaCyc RXN-1623; also called 1-acyl-sn-glycero-3-phosphate acyltransferase; 1-acyl-sn-glycerol 3-phosphate acyltransferase; 1-acylglycero-3-phosphate acyltransferase; 1-acylglycerol-3-phosphate O-acyltransferase; obsolete duplicate of rxn37219, rxn37222, rxn37228, rxn37231
rxn37226 | 1-acylglycerolphosphate acyltransferase | Palmitoyl-CoA + 1-Palmitoylglycerol 3-phosphate <=> CoA + dipalmitoyl phosphatidate | EC 2.3.1.51; dG'0 0.4 +/- 0.6 kcal/mol (eQuilibrator); MetaCyc RXN-1623; Rhea 35903, 35904, 35905, 35906; also called 1-acyl-sn-glycero-3-phosphate acyltransferase; 1-acyl-sn-glycerol 3-phosphate acyltransferase; 1-acylglycero-3-phosphate acyltransferase; 1-acylglycerol-3-phosphate O-acyltransferase; obsolete duplicate of rxn37217, rxn37220, rxn37223, rxn37229
rxn37228 | 1-acylglycerolphosphate acyltransferase | strcoa + 1-octadecanoyl-sn-glycerol 3-phosphate <=> CoA + distearoyl phosphatidate | EC 2.3.1.51; dG'0 -0.3 +/- 0.6 kcal/mol (eQuilibrator); MetaCyc RXN-1623; also called 1-acyl-sn-glycero-3-phosphate acyltransferase; 1-acyl-sn-glycerol 3-phosphate acyltransferase; 1-acylglycero-3-phosphate acyltransferase; 1-acylglycerol-3-phosphate O-acyltransferase; obsolete duplicate of rxn37219, rxn37222, rxn37225, rxn37231
rxn37229 | 1-acylglycerolphosphate acyltransferase | Palmitoyl-CoA + 1-Palmitoylglycerol 3-phosphate <=> CoA + dipalmitoyl phosphatidate | EC 2.3.1.51; dG'0 0.4 +/- 0.6 kcal/mol (eQuilibrator); MetaCyc RXN-1623; Rhea 35903, 35904, 35905, 35906; also called 1-acyl-sn-glycero-3-phosphate acyltransferase; 1-acyl-sn-glycerol 3-phosphate acyltransferase; 1-acylglycero-3-phosphate acyltransferase; 1-acylglycerol-3-phosphate O-acyltransferase; obsolete duplicate of rxn37217, rxn37220, rxn37223, rxn37226
rxn37231 | 1-acylglycerolphosphate acyltransferase | strcoa + 1-octadecanoyl-sn-glycerol 3-phosphate <=> CoA + distearoyl phosphatidate | EC 2.3.1.51; dG'0 -0.3 +/- 0.6 kcal/mol (eQuilibrator); MetaCyc RXN-1623; also called 1-acyl-sn-glycero-3-phosphate acyltransferase; 1-acyl-sn-glycerol 3-phosphate acyltransferase; 1-acylglycero-3-phosphate acyltransferase; 1-acylglycerol-3-phosphate O-acyltransferase; obsolete duplicate of rxn37219, rxn37222, rxn37225, rxn37228
rxn37647 | 1-acylglycerol-3-phosphate O-acyltransferase | Acyl-[acyl-carrier protein] + ACYL-SN-GLYCEROL-3P <=> ACP + L-PHOSPHATIDATE | EC 2.3.1.51; MetaCyc 1-ACYLGLYCEROL-3-P-ACYLTRANSFER-RXN; not balanced as written (MI:C:9/H:17/N:2/O:7/P:1|CI:-2); obsolete duplicate of rxn16846, rxn16847, rxn37648, rxn37649, rxn37864
rxn37648 | 1-acylglycerol-3-phosphate O-acyltransferase | Acyl-[acyl-carrier protein] + ACYL-SN-GLYCEROL-3P <=> ACP + L-PHOSPHATIDATE | EC 2.3.1.51; MetaCyc 1-ACYLGLYCEROL-3-P-ACYLTRANSFER-RXN; not balanced as written (MI:C:9/H:17/N:2/O:7/P:1|CI:-2); obsolete duplicate of rxn16846, rxn16847, rxn37647, rxn37649, rxn37864
rxn37649 | 1-acylglycerol-3-phosphate O-acyltransferase | Acyl-[acyl-carrier protein] + ACYL-SN-GLYCEROL-3P <=> ACP + L-PHOSPHATIDATE | EC 2.3.1.51; MetaCyc 1-ACYLGLYCEROL-3-P-ACYLTRANSFER-RXN; not balanced as written (MI:C:9/H:17/N:2/O:7/P:1|CI:-2); obsolete duplicate of rxn16846, rxn16847, rxn37647, rxn37648, rxn37864
rxn37766 | 1-acylglycerol-3-phosphate O-acyltransferase | ACYL-SN-GLYCEROL-3P + Fatty-Acyl-CoA <=> CoA + L-PHOSPHATIDATE | EC 2.3.1.51; MetaCyc RXN-1623; also called 1-acyl-sn-glycero-3-phosphate acyltransferase; 1-acyl-sn-glycerol 3-phosphate acyltransferase; 1-acylglycero-3-phosphate acyltransferase; 1-acylglycerolphosphate acyltransferase; obsolete duplicate of rxn23713, rxn23714, rxn23715, rxn23716, rxn23717
rxn37864 | 1-acylglycerol-3-phosphate O-acyltransferase | Acyl-[acyl-carrier protein] + ACYL-SN-GLYCEROL-3P <=> ACP + L-PHOSPHATIDATE | EC 2.3.1.51; MetaCyc 1-ACYLGLYCEROL-3-P-ACYLTRANSFER-RXN; not balanced as written (MI:C:9/H:17/N:2/O:7/P:1|CI:-2); obsolete duplicate of rxn16846, rxn16847, rxn37647, rxn37648, rxn37649
rxn38532 | 1-acylglycerol-3-phosphate O-acyltransferase | Saturated-2-Lysophosphatidates + Saturated-Fatty-Acyl-ACPs <=> ACP + 2-3-4-Saturated-L-Phosphatidates | EC 2.3.1.51; MetaCyc RXN0-5514; not balanced as written (MI:C:-3/H:-4/N:-1/O:-1/R:-1|CI:-2); obsolete duplicate of rxn26357, rxn26358
rxn40622 | unnamed reaction | 1-Acyl-sn-glycerol 3-phosphate + cis-octadec-9-enoyl-coa <=> CoA + 1,2-(9Z-octadecenoyl)-sn-glycero-3-phosphate | EC 2.3.1.51; dG'0 -0.3 +/- 0.6 kcal/mol (eQuilibrator); MetaCyc RXN-15043
rxn06141 | Acyl-CoA:2-acyl-sn-glycerol-3-phosphate O-acyltransferase | Acyl-CoA + 2-Acyl-sn-glycerol 3-phosphate <=> CoA + 1,2-diacyl-sn-glycerol 3-phosphate | EC 2.3.1.52; KEGG R02242
rxn17382 | 2-acylglycerol-3-phosphate O-acyltransferase | 1-Lysophosphatidates + ACYL-COA <=> CoA + L-PHOSPHATIDATE | EC 2.3.1.52; MetaCyc 2-ACYL2.3.1.15-RXN; also called 2-acylglycerophosphate acyltransferase; acyl-CoA:2-acyl-sn-glycerol 3-phosphate O-acyltransferase
rxn44808 | unnamed reaction | 2-Acyl-sn-glycerol-3-phosphates + ACYL-COA <=> CoA + L-PHOSPHATIDATE | EC 2.3.1.52; MetaCyc 2-ACYL2.3.1.15-RXN
rxn00492 | Acetyl-CoA:L-phenylalanine N-acetyltransferase | Acetyl-CoA + L-Phenylalanine <=> CoA + H+ + N-Acetyl-L-phenylalanine | EC 2.3.1.53; KEGG R00693; MetaCyc PHENYLALANINE-N-ACETYLTRANSFERASE-RXN; Rhea 17801, 17802, 17803, 17804; also called acetyl-CoA-L-phenylalanine alpha-N-acetyltransferase; phenylalanine N-acetyltransferase
rxn00157 | Acetyl-CoA:formate C-acetyltransferase | Acetyl-CoA + Formate <=> CoA + Pyruvate | EC 2.3.1.54; dG'0 4.0 +/- 0.0 kcal/mol (openTECR); KEGG R00212; MetaCyc PYRUVFORMLY-RXN; BiGG PFL, PFLi, PFLr; Rhea 11844, 11845, 11846, 11847; also called Formate C-acetyltransferase; Pyruvate formate-lyase; formate C-acetyltransferase; formate acetyltransferase
rxn28121 | Pyruvate formate-lyase | Acetyl-CoA + Formate <=> CoA + Pyruvate | EC 2.3.1.54; dG'0 4.0 +/- 0.0 kcal/mol (openTECR); KEGG R00212; MetaCyc PYRUVFORMLY-RXN; BiGG PFL, PFLi, PFLr; Rhea 11844, 11845, 11846, 11847; also called Acetyl-CoA:formate C-acetyltransferase; Formate C-acetyltransferase; acetyl-CoA:formate C-acetyltransferase; formate C-acetyltransferase; obsolete duplicate of rxn00157, rxn34258
rxn34258 | pyruvate formate lyase | CoA + Pyruvate <=> Acetyl-CoA + Formate | EC 2.3.1.54; dG'0 -4.0 +/- 0.0 kcal/mol (openTECR); KEGG R00212; MetaCyc PYRUVFORMLY-RXN; BiGG PFL, PFLi, PFLr; Rhea 11844, 11845, 11846, 11847; also called Acetyl-CoA:formate C-acetyltransferase; Formate C-acetyltransferase; Pyruvate formate-lyase; acetyl-CoA:formate C-acetyltransferase; obsolete duplicate of rxn00157, rxn28121
rxn02978 | N-Hydroxy-4-acetylaminobiphenyl:N-hydroxy-4-aminobiphenyl O-acetyltransferase | N-Hydroxy-4-acetylaminobiphenyl <=> N-Acetoxy-4-aminobiphenyl | EC 2.3.1.56; KEGG R04271; MetaCyc 2.3.1.56-RXN; Rhea 20325, 20326, 20327, 20328; also called N,O-acetyltransferase; N-Hydroxy-4-acetylaminobiphenyl:N-hydroxy-4-aminobiphenyl; N-hydroxy-2-acetylaminofluorene N-O acyltransferase; O-acetyltransferase
rxn00855 | acetyl-CoA:putrescine N-acetyltransferase | Acetyl-CoA + Putrescine <=> CoA + H+ + N-Acetylputrescine | EC 2.3.1.57; dG'0 -4.9 +/- 0.5 kcal/mol (eQuilibrator); KEGG R01154; MetaCyc RXN-0; Rhea 25181, 25182, 25183, 25184
rxn06523 | Acetyl-CoA:alkane-alpha,omega-diamine N-acetyltransferase | Acetyl-CoA + Alkane-alpha,omega-diamine <=> CoA + N-Acetyldiamine | EC 2.3.1.57; KEGG R03910
rxn09264 | SPERMACTRAN-RXN.c | Acetyl-CoA + Spermidine <=> CoA + H+ + N1-Acetylspermidine | EC 2.3.1.57; dG'0 -4.5 +/- 0.5 kcal/mol (eQuilibrator); MetaCyc SPERMACTRAN-RXN; BiGG SPMDAT1, U61; Rhea 28150, 28151, 28152, 28153; also called Spermidine acetyltransferase
rxn09265 | Spermidine acetyltransferase (N8) | Acetyl-CoA + Spermidine <=> CoA + H+ + N8-Acetylspermidine | EC 2.3.1.57; dG'0 -4.5 +/- 0.5 kcal/mol (eQuilibrator); MetaCyc RXN0-7165; BiGG SPMDAT2; Rhea 28270, 28271, 28272, 28273; also called spermidine N8-acetyltransferase
rxn09880 | RXN-9939.c | Acetyl-CoA + Spermine <=> CoA + H+ + N1-Acetylspermine | EC 2.3.1.57; dG'0 -4.1 +/- 0.5 kcal/mol (eQuilibrator); MetaCyc RXN-9939; BiGG DIAT, U64; Rhea 33099, 33100, 33101, 33102; also called Diamine transaminase
rxn09949 | Spermidine acetyltransferase (spermine) | 2 Acetyl-CoA + Spermine <=> 2 CoA + 2 H+ + N1,N12-Diacetylspermine | EC 2.3.1.57
rxn19472 | putrescine (diamine)-acetylating enzyme | Acetyl-CoA + Aliphatic-Alpha-Omega-Diamines <=> CoA + H+ + Aliphatic-N-Acetyl-Diamines | EC 2.3.1.57; MetaCyc DIAMACTRANS-RXN; also called acetyl-CoA:alkane-alpha,omega-diamine N-acetyltransferase; acetyl-coenzyme A-1,4-diaminobutane N-acetyltransferase; diamine N-acetyltransferase; diamine acetyltransferase; not balanced as written (CPDFORMERROR)
rxn02940 | Oxalyl-CoA:L-2,3-diaminopropanoate N3-oxalyltransferase | H+ + Oxalyl-CoA + L-2,3-Diaminopropionate <=> CoA + N3-Oxalyl-L-2,3-diaminopropanoate | EC 2.3.1.58; KEGG R04211; MetaCyc 2.3.1.58-RXN; Rhea 13465, 13466, 13467, 13468; also called 2,3-diaminopropionate N-oxalyltransferase; ODAP synthase; oxalyl-CoA:L-2,3-diaminopropanoate 3-N-oxalyltransferase; oxalyl-CoA:L-alpha,beta-diaminopropionic acid oxalyltransferase
rxn48111 | unnamed reaction | CoA + H+ => Oxalyl-CoA + L-2,3-Diaminopropionate | EC 2.3.1.58; MetaCyc 2.3.1.58-RXN; not balanced as written (MI:C:-5/H:-6/N:-2/O:-5|CI:2)
rxn02191 | Acetyl-CoA:gentamicin-C1a N2'-acetyltransferase | Acetyl-CoA + Gentamicin C1a <=> CoA + H+ + N2'-Acetylgentamicin C1a | EC 2.3.1.59; dG'0 -2.4 +/- 0.6 kcal/mol (eQuilibrator); KEGG R03056; MetaCyc GENTAMICIN-2-N-ACETYLTRANSFERASE-RXN; Rhea 24516, 24517, 24518, 24519; also called acetyl-CoA:gentamycin-C1a N2'-acetyltransferase; gentamicin 2'-N-acetyltransferase; gentamycin 2'-N-acetyltransferase; gentamycin acetyltransferase II
rxn06478 | Acetyl-CoA:gentamicin-C N3-acetyltransferase | Acetyl-CoA + Gentamicin C <=> CoA + H+ + N3'-Acetylgentamicin C | EC 2.3.1.60, 2.3.1.81; KEGG R03767; MetaCyc GENTAMICIN-3-N-ACETYLTRANSFERASE-RXN; also called Acetyl-CoA:gentamicin-C N3'-acetyltransferase; acetyl-CoA:gentamicin-C N3'-acetyltransferase; acetyl-CoA:gentamycin-C N3'-acetyltransferase; aminoglycoside acetyltransferase AAC(3)-1
rxn45201 | unnamed reaction | Acetyl-CoA + Gentamicin C <=> CoA + H+ | EC 2.3.1.60; MetaCyc GENTAMICIN-3-N-ACETYLTRANSFERASE-RXN; not balanced as written (MI:C:-21/H:-43/N:-5/O:-8/R:-2|CI:-4)
rxn01872 | succinyl-CoA:enzyme N6-(dihydrolipoyl)lysine S-succinyltransferase | Succinyl-CoA + Dihydrolipoamide <=> CoA + S-Succinyldihydrolipoamide | EC 2.3.1.61; dG'0 3.2 +/- 0.7 kcal/mol (eQuilibrator); KEGG R02570; BiGG AKGDb, AKGDbm, AKGDbr; also called oxoglutarate dehydrogenase (dihydrolipoamide S-succinyltransferase); oxoglutarate dehydrogenase (dihydrolipoamide S-succinyltransferase) reversible
rxn01873 | Glutaryl-CoA:dihydrolipoamide S-succinyltransferase | Glutaryl-CoA + Dihydrolipoamide <=> CoA + S-Glutaryldihydrolipoamide | EC 2.3.1.61
rxn11960 | Glutaryl-CoA:dihydrolipoamide S-succinyltransferase | Glutaryl-CoA + Dihydrolipoamide <=> CoA + H+ + S-Glutaryldihydrolipoamide-E | EC 2.3.1.61; KEGG R02571; also called 2-oxoacid dehydrogenase family protein; not balanced as written (MI:R:1|CI:1)
rxn25982 | dihydrolipoyllysine-residue succinyltransferase | Succinyl-CoA + Oxo-glutarate-dehydrogenase-DH-lipoyl <=> CoA + Oxo-glutarate-dehydro-suc-DH-lipoyl | EC 2.3.1.61; MetaCyc RXN0-1147; also called dihydrolipoamide S-succinyltransferase; dihydrolipoamide succinyltransferase; dihydrolipoic transsuccinylase; dihydrolipolyl transsuccinylase
rxn25983 | dihydrolipoyllysine-residue succinyltransferase | Succinyl-CoA + Oxo-glutarate-dehydrogenase-DH-lipoyl <=> CoA + Oxo-glutarate-dehydro-suc-DH-lipoyl | EC 2.3.1.61; MetaCyc RXN0-1147; also called dihydrolipoamide S-succinyltransferase; dihydrolipoamide succinyltransferase; dihydrolipoic transsuccinylase; dihydrolipolyl transsuccinylase; obsolete duplicate of rxn25982
rxn30301 | succinyl-CoA:enzyme N6-(dihydrolipoyl)lysine S-succinyltransferase | Succinyl-CoA + Dihydrolipoamide <=> CoA + S-Succinyldihydrolipoamide | EC 2.3.1.61; dG'0 3.2 +/- 0.7 kcal/mol (eQuilibrator); KEGG R02570; BiGG AKGDb, AKGDbm, AKGDbr; also called oxoglutarate dehydrogenase (dihydrolipoamide S-succinyltransferase); oxoglutarate dehydrogenase (dihydrolipoamide S-succinyltransferase) reversible; obsolete duplicate of rxn01872, rxn30341
rxn30341 | oxoglutarate dehydrogenase (dihydrolipoamide S-succinyltransferase) | CoA + S-Succinyldihydrolipoamide <=> Succinyl-CoA + Dihydrolipoamide | EC 2.3.1.61; dG'0 -3.2 +/- 0.7 kcal/mol (eQuilibrator); KEGG R02570; BiGG AKGDb, AKGDbm, AKGDbr; also called oxoglutarate dehydrogenase (dihydrolipoamide S-succinyltransferase) reversible; succinyl-CoA:enzyme N6-(dihydrolipoyl)lysine S-succinyltransferase; obsolete duplicate of rxn01872, rxn30301
rxn31235 | 2-oxoacid dehydrogenase family protein | Succinyl-CoA + Enzyme N6-(dihydrolipoyl)lysine <=> CoA + [Dihydrolipoyllysine-residue succinyltransferase] S-succinyldihydrolipoyllysine | EC 2.3.1.61; KEGG R02570
rxn31236 | 2-oxoacid dehydrogenase family protein | Glutaryl-CoA + Dihydrolipoamide <=> CoA + H+ + S-Glutaryldihydrolipoamide-E | EC 2.3.1.61; KEGG R02571; also called Glutaryl-CoA:dihydrolipoamide S-succinyltransferase; not balanced as written (MI:R:1|CI:1); obsolete duplicate of rxn11960
rxn05969 | Acyl-CoA:2-acyl-sn-glycero-3-phosphocholine O-acyltransferase | 3-Lysolecithin + Acyl-CoA <=> CoA + Lecithin | EC 2.3.1.62; KEGG R01319
rxn17477 | 2-acylglycerol-3-phosphorylcholine acyltransferase | 2-Acylglycero-Phosphocholines + ACYL-COA <=> CoA + Lecithin | EC 2.3.1.62; MetaCyc 2.3.1.62-RXN; also called 2-acylglycerophosphocholine O-acyltransferase; 2-acylglycerophosphocholine acyltransferase; acyl-CoA:2-acyl-sn-glycero-3-phosphocholine O-acyltransferase
rxn17478 | acyl-CoA:1-alkyl-sn-glycero-3-phosphocholine O-acyltransferase | 1-Alkyl-sn-glycero-3-phosphocholines + ACYL-COA <=> CoA + Organyl-acyl-glycero-phosphocholines | EC 2.3.1.63; MetaCyc 2.3.1.63-RXN; also called 1-alkylglycerophosphocholine O-acyltransferase
rxn01183 | 4-Coumaroyl-CoA:agmatine N4-coumaroyltransferase | Agmatine + 4-Coumaroyl-CoA <=> CoA + H+ + N-(4-Guanidinobutyl)-4-hydroxycinnamide | EC 2.3.1.64; dG'0 -6.3 +/- 0.5 kcal/mol (eQuilibrator); KEGG R01617; MetaCyc AGMATINE-N4-COUMAROYLTRANSFERASE-RXN; also called 4-coumaroyl-CoA:agmatine 4-N-coumaroyltransferase; agmatine N4-coumaroyltransferase; agmatine coumaroyltransferase; p-coumaroyl-CoA-agmatine N-p-coumaroyltransferase
rxn16115 | feruloyl-CoA:agmatine feruloyltransferase | Agmatine + Feruloyl-CoA <=> CoA + H+ + Feruloylagmatine | EC 2.3.1.64; KEGG R09255
rxn02638 | Choloyl-CoA:glycine N-choloyltransferase | Glycine + Choloyl-CoA <=> CoA + H+ + Glycocholate | EC 2.3.1.65; dG'0 -4.5 +/- 0.7 kcal/mol (eQuilibrator); KEGG R03718; MetaCyc GLYCINE-N-CHOLOYLTRANSFERASE-RXN; Rhea 14001, 14002, 14003, 14004; also called BACAT; BAT; amino acid N-choloyltransferase; bile acid-CoA:amino acid N-acyltransferase
rxn02640 | Choloyl-CoA:glycine N-choloyltransferase | Taurine + Choloyl-CoA <=> CoA + H+ + Taurocholate | EC 2.3.1.65; dG'0 -5.8 +/- 0.6 kcal/mol (eQuilibrator); KEGG R03720; MetaCyc RXN-9800; Rhea 47100, 47101, 47102, 47103
rxn03298 | Chenodeoxyglycocholoyl-CoA:glycine N-choloyltransferase | Glycine + Chenodeoxyglycocholoyl-CoA <=> CoA + 2 H+ + Chenodeoxyglycocholate | EC 2.3.1.65
rxn14193 | 3alpha,7alpha-dihydroxy-5beta-cholanoyl-CoA:glycine N-choloyltransferase | Glycine + Chenodeoxycholoyl-CoA <=> CoA + H+ + Glycochenodeoxycholate | EC 2.3.1.65; KEGG R08744; MetaCyc RXN-9851; also called 3alpha,7alpha-dihydroxy-5beta-cholanoyl-CoA:glycineN-choloyltransferase; chenodeoxycholoyl-CoA:glycine N-chenodeoxycholoyltransferase
rxn14228 | 3alpha,7alpha-dihydroxy-5beta-cholanoyl-CoA:taurine N-choloyltransferase | Taurine + Chenodeoxycholoyl-CoA <=> CoA + H+ + Taurochenodeoxycholate | EC 2.3.1.65; dG'0 -5.8 +/- 0.6 kcal/mol (eQuilibrator); KEGG R08745; MetaCyc RXN-9852; Rhea 49784, 49785, 49786, 49787; also called 3alpha,7alpha-dihydroxy-5beta-cholanoyl-CoA:taurineN-choloyltransferase; chenodeoxycholoyl-CoA:taurine N-chenodeoxycholoyltransferase
rxn19858 | glycine-taurine N-acyltransferase | Glycine + Choloyl-CoA <=> CoA + H+ + Glycocholate | EC 2.3.1.65; dG'0 -4.5 +/- 0.7 kcal/mol (eQuilibrator); KEGG R03718; MetaCyc GLYCINE-N-CHOLOYLTRANSFERASE-RXN; Rhea 14001, 14002, 14003, 14004; also called BACAT; BAT; Choloyl-CoA:glycine N-choloyltransferase; amino acid N-choloyltransferase; obsolete duplicate of rxn02638
rxn25846 | RXN-9800.x | Taurine + Choloyl-CoA <=> CoA + H+ + Taurocholate | EC 2.3.1.65; dG'0 -5.8 +/- 0.6 kcal/mol (eQuilibrator); KEGG R03720; MetaCyc RXN-9800; Rhea 47100, 47101, 47102, 47103; also called Choloyl-CoA:glycine N-choloyltransferase; obsolete duplicate of rxn02640
rxn25891 | RXN-9851.x | Glycine + Chenodeoxycholoyl-CoA <=> CoA + H+ + Chenodeoxyglycocholate | EC 2.3.1.65; dG'0 -4.5 +/- 0.7 kcal/mol (eQuilibrator); KEGG R08744; MetaCyc RXN-9851; Rhea 49788, 49789, 49790, 49791